Ortholog: inactive serine/threonine-protein kinase PLK5
KEGG ortholog K19596
Symbol: PLK5

[Functional classification]
- KEGG Orthology (KO) > Brite Hierarchies > Protein families: genetic information processing > DNA repair and recombination proteins
- DNA repair and recombination proteins > Eukaryotic type > Check point factors > Other check point factors

[Genes in model organisms]
- Homo sapiens (human): PLK5
- Mus musculus (house mouse): Plk5
- Rattus norvegicus (rat): Plk5

[References]
- Andrysik Z et al. The novel mouse Polo-like kinase 5 responds to DNA damage and localizes in the nucleolus. Nucleic Acids Res 38:2931-43 (2010) doi:10.1093/nar/gkq011
